Text mining of the figure suggests these Homo sapiens genes: YWHAQ, RBM17, ATXN1

Caption: An ATXN1 cellular pathway. ATXN1 is phosphorylated at S776 in the cytoplasm upon which it forms a complex with 14-3-3. Association with 14-3-3 blocks dephosphorylation of pS776 and transport of ATXN1 to the nucleus. Thus, nuclear transport of ATXN1 requires dissociation from 14-3-3, the regulation of which has yet to be determined. In the nucleus, ATXN1 is involved in alternative splicing by virtue of its interaction with RBM17 when phosphorylated on S776, or with U2AF65 after dephosphorylation of pS776. ↑[Q]n indicates that an increased interaction of expanded polyQ ATXN1 with RBM17 is hypothesized to be critical for driving disease in cerebellar Purkinje cells.
Paper: Cell biology of spinocerebellar ataxia. Harry T. Orr. J Cell Biol. 2012 Apr 16;197(2):167-177. PMC3328388, F1
Pathway figure: An ATXN1 cellular pathway
